Olfr638 (MGI:MGI:3030472)
GO-CAM causal activity model. Organism: Mus musculus.

Annotated activities:
- Or51q1c acts causally upstream of or within G protein-coupled receptor signaling pathway [PMID 14611657]
- Or51q1c acts causally upstream of or within sensory perception of smell [PMID 14611657]
- Or51q1c has olfactory receptor activity [PMID 14611657]
Other statements:
- Or51q1c (located in membrane) [PMID 14611657]